EC 1.8.4.11: peptide-methionine (S)-S-oxide reductase

Other names: methionine S-oxide reductase; methionine S-oxide reductase (S-form oxidizing); methionine sulfoxide reductase; methionine sulfoxide reductase A; methionine sulphoxide reductase A; peptide Met(O) reductase; peptide methionine sulfoxide reductase
Class: Oxidoreductases (EC 1.-.-.-) > Acting on a sulfur group of donors (EC 1.8.-.-) > With a disulfide as acceptor (EC 1.8.4.-)
Reaction catalysed:
- L-methionyl-[protein] + [thioredoxin]-disulfide + H2O = L-methionyl-(S)-S-oxide-[protein] + [thioredoxin]-dithiol
- [thioredoxin]-disulfide + L-methionine + H2O = L-methionine (S)-S-oxide + [thioredoxin]-dithiol
Rhea reactions: L-methionyl-[protein] + [thioredoxin]-disulfide + H2O = L-methionyl-(S)-S-oxide-[protein] + [thioredoxin]-dithiol (RHEA:14217); [thioredoxin]-disulfide + L-methionine + H2O = L-methionine (S)-S-oxide + [thioredoxin]-dithiol (RHEA:19993)
Comments:
- The reaction occurs in the reverse direction to that shown above.
- Exhibits high specificity for the reduction of the S-form of L-methionine S-oxide, acting faster on the residue in a peptide than on the free amino acid.
- On the free amino acid, it can also reduce D-methionine (S)-S-oxide but more slowly.
- Plays a role in preventing oxidative-stress damage caused by reactive oxygen species by reducing the oxidized form of methionine back to methionine and thereby reactivating peptides that had been damaged.
- The reaction proceeds via a sulfenic-acid intermediate.
- Formerly EC 1.8.4.6.

Swiss-Prot proteins (327 in 298 organisms):
- Acidobacterium capsulatum (strain ATCC 51196 / DSM 11244 / BCRC 80197 / JCM 7670 / NBRC 15755 / NCIMB 13165 / 161): msrA (C1F1B8)
- Acinetobacter baumannii (strain AB0057): msrA (B7I4T7)
- Acinetobacter baumannii (strain AB307-0294): msrA (B7H0P7)
- Acinetobacter baumannii (strain ACICU): msrA (B2I399)
- Acinetobacter baumannii (strain ATCC 17978 / DSM 105126 / CIP 53.77 / LMG 1025 / NCDC KC755 / 5377): msrA (A3M1W6)
- Acinetobacter baumannii (strain AYE): msrA (B0V4P7)
- Acinetobacter baumannii (strain SDF): msrA (B0VL72)
- Aggregatibacter actinomycetemcomitans (Actinobacillus actinomycetemcomitans) (Haemophilus actinomycetemcomitans): msrAB (Q9AL99)
- Agrobacterium fabrum (strain C58 / ATCC 33970) (Agrobacterium tumefaciens (strain C58)): msrA (Q7D255)
- Alkaliphilus metalliredigens (strain QYMF): msrA (A6TUE9)
- Arabidopsis thaliana (Mouse-ear cress): MSRA1 (Q9FKF7), MRSA2 (Q9LY15), MSRA3 (Q9LY14), MSR4 (P54150), MSRA5 (Q9SL43)
- Arthrobacter sp. (strain FB24): msrA (A0JXQ4)
- Azorhizobium caulinodans (strain ATCC 43989 / DSM 5975 / JCM 20966 / LMG 6465 / NBRC 14845 / NCIMB 13405 / ORS 571): msrA (A8IPQ8)
- Azotobacter vinelandii (strain DJ / ATCC BAA-1303): msrA (C1DGW5)
- Bacillus licheniformis (strain ATCC 14580 / DSM 13 / JCM 2505 / CCUG 7422 / NBRC 12200 / NCIMB 9375 / NCTC 10341 / NRRL NRS-1264 / Gibson 46): msrA (Q65ID1)
- Bacillus pumilus (strain SAFR-032): msrA (A8FEA4)
- Bacillus subtilis (strain 168): msrA (P54154)
- Bacillus velezensis (strain DSM 23117 / BGSC 10A6 / LMG 26770 / FZB42) (Bacillus amyloliquefaciens subsp. plantarum): msrA (A7Z5S2)
- Bos taurus (Bovine): MSRA (P54149)
- Brassica napus (Rape): PMSR (P54151)
- Brucella abortus (strain 2308): msrA (Q2YJM1)
- Brucella abortus (strain S19): msrA (B2SC53)
- Brucella abortus biovar 1 (strain 9-941): msrA (Q576P8)
- Brucella anthropi (Ochrobactrum anthropi): msrA (Q93S39)
- Brucella anthropi (strain ATCC 49188 / DSM 6882 / CCUG 24695 / JCM 21032 / LMG 3331 / NBRC 15819 / NCTC 12168 / Alc 37) (Ochrobactrum anthropi): msrA (A6WYH5)
- Brucella canis (strain ATCC 23365 / NCTC 10854 / RM-666): msrA (A9MCZ5)
- Brucella melitensis biotype 1 (strain ATCC 23456 / CCUG 17765 / NCTC 10094 / 16M): msrA (Q8YDE7)
- Brucella melitensis biotype 2 (strain ATCC 23457): msrA (C0RMK6)
- Brucella ovis (strain ATCC 25840 / 63/290 / NCTC 10512): msrA (A5VVX1)
- Brucella suis (strain ATCC 23445 / NCTC 10510): msrA (A9WW77)
- Brucella suis biovar 1 (strain 1330): msrA (Q8FUZ0)
- Campylobacter fetus: msrAB (Q93KF3)
- Campylobacter jejuni (strain RM1221): msrA (Q5HVD4)
- Campylobacter jejuni subsp. doylei (strain ATCC BAA-1458 / RM4099 / 269.97): msrA (A7H4H5)
- Campylobacter jejuni subsp. jejuni serotype O:2 (strain ATCC 700819 / NCTC 11168): mrsA (Q9PHN0)
- Campylobacter jejuni subsp. jejuni serotype O:23/36 (strain 81-176): msrA (A1VYZ7)
- Campylobacter jejuni subsp. jejuni serotype O:6 (strain 81116 / NCTC 11828): msrA (A8FL58)
- Caulobacter vibrioides (strain ATCC 19089 / CIP 103742 / CB 15) (Caulobacter crescentus): msrA1 (Q9A9I6), msrA2 (Q9A9E9)
- Chromobacterium violaceum (strain ATCC 12472 / DSM 30191 / JCM 1249 / CCUG 213 / NBRC 12614 / NCIMB 9131 / NCTC 9757 / MK): msrA (Q7NVL7)
- Clavibacter michiganensis subsp. michiganensis (strain NCPPB 382): msrA (A5CQY7)
- Clavibacter sepedonicus (Clavibacter michiganensis subsp. sepedonicus): msrA (B0RBB1)
- Clostridium acetobutylicum (strain ATCC 824 / DSM 792 / JCM 1419 / IAM 19013 / LMG 5710 / NBRC 13948 / NRRL B-527 / VKM B-1787 / 2291 / W): msrA (Q97MV3)
- Clostridium botulinum (strain 657 / Type Ba4): msrA (C3KXI0)
- Clostridium botulinum (strain ATCC 19397 / Type A): msrA (A7FUX9)
- Clostridium botulinum (strain Hall / ATCC 3502 / NCTC 13319 / Type A): msrA (A5I348)
- Clostridium botulinum (strain Kyoto / Type A2): msrA (C1FPF1)
- Clostridium botulinum (strain Langeland / NCTC 10281 / Type F): msrA (A7GEN6)
- Clostridium botulinum (strain Loch Maree / Type A3): msrA (B1KU02)
- Clostridium botulinum (strain Okra / Type B1): msrA (B1IMT7)
- Clostridium perfringens (strain 13 / Type A): msrA (Q8XH97)
- Clostridium perfringens (strain ATCC 13124 / DSM 756 / JCM 1290 / NCIMB 6125 / NCTC 8237 / Type A): msrA (Q0TM63)
- Clostridium perfringens (strain SM101 / Type A): msrA (Q0SPW9)
- Clostridium tetani (strain Massachusetts / E88): msrA (Q899M3)
- Corynebacterium diphtheriae (strain ATCC 700971 / NCTC 13129 / Biotype gravis): msrA (Q6NEL2)
- Corynebacterium efficiens (strain DSM 44549 / YS-314 / AJ 12310 / JCM 11189 / NBRC 100395): msrA (Q8FLU6)
- Corynebacterium glutamicum (strain ATCC 13032 / DSM 20300 / JCM 1318 / BCRC 11384 / CCUG 27702 / LMG 3730 / NBRC 12168 / NCIMB 10025 / NRRL B-2784 / 534): msrA (Q8NLL5)
- Corynebacterium glutamicum (strain R): msrA (A4QHY3)
- Corynebacterium kroppenstedtii (strain DSM 44385 / JCM 11950 / CIP 105744 / CCUG 35717): msrA (C4LG69)
- Corynebacterium melassecola: msrA (Q9APY4)
- Cronobacter sakazakii (strain ATCC BAA-894) (Enterobacter sakazakii): msrA (A7MM56)
- Deinococcus radiodurans (strain ATCC 13939 / DSM 20539 / JCM 16871 / CCUG 27074 / LMG 4051 / NBRC 15346 / NCIMB 9279 / VKM B-1422 / R1): msrA (Q9RTB6)
- Dickeya dadantii (strain 3937) (Erwinia chrysanthemi (strain 3937)): msrA (Q9ZEQ8)
- Dictyostelium discoideum (Social amoeba): msrA (Q551H3)
- Drosophila melanogaster (Fruit fly): MsrA (P08761)
- Ectopseudomonas mendocina (strain ymp) (Pseudomonas mendocina): msrA (A4XPS6)
- Enterobacter sp. (strain 638): msrA (A4W5V5)
- Enterococcus faecalis (Streptococcus faecalis): msrAB (P86890)
- Erwinia tasmaniensis (strain DSM 17950 / CFBP 7177 / CIP 109463 / NCPPB 4357 / Et1/99): msrA (B2VHZ5)
- Escherichia coli (strain 55989 / EAEC): msrA (B7LCT1)
- Escherichia coli (strain ATCC 8739 / DSM 1576 / NBRC 3972 / NCIMB 8545 / WDCM 00012 / Crooks): msrA (B1ISY2)
- Escherichia coli (strain K12 / DH10B): msrA (B1XDW8)
- Escherichia coli (strain K12 / MC4100 / BW2952): msrA (C4ZR95)
- Escherichia coli (strain K12): msrA (P0A744)
- Escherichia coli (strain SE11): msrA (B6I2D2)
- Escherichia coli (strain SMS-3-5 / SECEC): msrA (B1LRA3)
- Escherichia coli O127:H6 (strain E2348/69 / EPEC): msrA (B7UQN3)
- Escherichia coli O139:H28 (strain E24377A / ETEC): msrA (A7ZV98)
- Escherichia coli O157:H7: msrA (Q8XCG3)
- Escherichia coli O157:H7 (strain EC4115 / EHEC): msrA (B5Z3H5)
- Escherichia coli O17:K52:H18 (strain UMN026 / ExPEC): msrA (B7NGF6)
- Escherichia coli O45:K1 (strain S88 / ExPEC): msrA (B7MLN1)
- Escherichia coli O6:H1 (strain CFT073 / ATCC 700928 / UPEC): msrA (Q8FAG4)
- Escherichia coli O6:K15:H31 (strain 536 / UPEC): msrA (Q0T9G6)
- Escherichia coli O7:K1 (strain IAI39 / ExPEC): msrA (B7NUD2)
- Escherichia coli O8 (strain IAI1): msrA (B7M9I1)
- Escherichia coli O81 (strain ED1a): msrA (B7MTA1)
- Escherichia coli O9:H4 (strain HS): msrA (A8A7X5)
- Escherichia fergusonii (strain ATCC 35469 / DSM 13698 / CCUG 18766 / IAM 14443 / JCM 21226 / LMG 7866 / NBRC 102419 / NCTC 12128 / CDC 0568-73): msrA (B7LMP0)
- Fragaria ananassa (Strawberry) (Fragaria chiloensis x Fragaria virginiana): P54152
- Geobacter metallireducens (strain ATCC 53774 / DSM 7210 / GS-15): msrA (Q39Z11)
- Geobacter sulfurreducens (strain ATCC 51573 / DSM 12127 / PCA): msrA (Q747V4)
- Granulibacter bethesdensis (strain ATCC BAA-1260 / CGDNIH1): msrA (Q0BPD5)
- Haemophilus influenzae (strain ATCC 51907 / DSM 11121 / KW20 / Rd): msrAB (P45213)
- Halalkalibacterium halodurans (strain ATCC BAA-125 / DSM 18197 / FERM 7344 / JCM 9153 / C-125) (Bacillus halodurans): msrA (Q9KAN8)
- Halobacterium salinarum (strain ATCC 29341 / DSM 671 / R1): msrA (B0R518)
- Halobacterium salinarum (strain ATCC 700922 / JCM 11081 / NRC-1) (Halobacterium halobium): msrA (Q9HQG0)
- Haloquadratum walsbyi (strain DSM 16790 / HBSQ001): msrA (Q18J40)
- Helicobacter hepaticus (strain ATCC 51449 / 3B1): msrA (Q7VI69)
- Helicobacter pylori (strain ATCC 700392 / 26695) (Campylobacter pylori): msrAB (O25011)
- Helicobacter pylori (strain J99 / ATCC 700824) (Campylobacter pylori J99): msrAB (Q9ZMK8)
- Homo sapiens (Human): MSRA (Q9UJ68)
- Klebsiella variicola (strain 342) (Klebsiella pneumoniae): msrA (B5Y2Y3)
- Lachnoclostridium phytofermentans (strain ATCC 700394 / DSM 18823 / ISDg) (Clostridium phytofermentans): msrA (A9KPX7)
- Lactococcus lactis subsp. lactis (strain IL1403) (Streptococcus lactis): msrA1 (Q9CFC8), msrA2 (Q9CE42)
- Lactuca sativa (Garden lettuce): Q9SEC2
- Latilactobacillus sakei subsp. sakei (strain 23K) (Lactobacillus sakei subsp. sakei): msrA (Q38XB4)
- Leifsonia xyli subsp. xyli (strain CTCB07): msrA (Q6AG94)
- Leptospira borgpetersenii serovar Hardjo-bovis (strain JB197): msrA (Q04PP8)
- Leptospira borgpetersenii serovar Hardjo-bovis (strain L550): msrA (Q055M2)
- Leuconostoc mesenteroides subsp. mesenteroides (strain ATCC 8293 / DSM 20343 / BCRC 11652 / CCM 1803 / JCM 6124 / NCDO 523 / NBRC 100496 / NCIMB 8023 / NCTC 12954 / NRRL B-1118 / 37Y): msrA (Q03W54)
- Ligilactobacillus salivarius (strain UCC118) (Lactobacillus salivarius): msrA (Q1WU33)
- Limosilactobacillus reuteri (strain DSM 20016) (Lactobacillus reuteri): msrA (A5VKT1)
- Listeria innocua serovar 6a (strain ATCC BAA-680 / CLIP 11262): msrA (Q92AE8)
- Listeria monocytogenes serotype 4a (strain HCC23): msrA (B8DDP2)
- Listeria monocytogenes serotype 4b (strain CLIP80459): msrA (C1KWF9)
- Listeria monocytogenes serotype 4b (strain F2365): msrA (Q71YF6)
- Listeria monocytogenes serovar 1/2a (strain ATCC BAA-679 / EGD-e): msrA (Q8Y640)
- Listeria welshimeri serovar 6b (strain ATCC 35897 / DSM 20650 / CCUG 15529 / CIP 8149 / NCTC 11857 / SLCC 5334 / V8): msrA (A0AJW5)
- Malacoplasma penetrans (strain HF-2) (Mycoplasma penetrans): msrA (Q8EVK2)
- Maricaulis maris (strain MCS10) (Caulobacter maris): msrA (Q0ATD8)
- Mesorhizobium japonicum (strain LMG 29417 / CECT 9101 / MAFF 303099) (Mesorhizobium loti (strain MAFF 303099)): msrA1 (Q98JV5), msrA2 (Q98DV6)
- Metamycoplasma arthritidis (strain 158L3-1) (Mycoplasma arthritidis): msrA (B3PND9)
- Methanococcoides burtonii (strain DSM 6242 / NBRC 107633 / OCM 468 / ACE-M): msrA (Q12TP4)
- Methanococcus maripaludis (strain C5 / ATCC BAA-1333): msrA (A4FYX5)
- Methanococcus maripaludis (strain C6 / ATCC BAA-1332): msrA (A9AB97)
- Methanococcus maripaludis (strain C7 / ATCC BAA-1331): msrA (A6VFD6)
- Methanococcus maripaludis (strain DSM 14266 / JCM 13030 / NBRC 101832 / S2 / LL): msrA (Q6LYY1)
- Methanoculleus marisnigri (strain ATCC 35101 / DSM 1498 / JR1): msrA (A3CUG3)
- Methanosarcina acetivorans (strain ATCC 35395 / DSM 2834 / JCM 12185 / C2A): msrA (Q8TQV6)
- Methanosarcina mazei (strain ATCC BAA-159 / DSM 3647 / Goe1 / Go1 / JCM 11833 / OCM 88) (Methanosarcina frisia): msrA (Q8PUD6)
- Methanospirillum hungatei JF-1 (strain ATCC 27890 / DSM 864 / NBRC 100397 / JF-1): msrA (Q2FQ35)
- Methanothermobacter thermautotrophicus (strain ATCC 29096 / DSM 1053 / JCM 10044 / NBRC 100330 / Delta H) (Methanobacterium thermoautotrophicum): msrA (O26635)
- Methylobacterium nodulans (strain LMG 21967 / CNCM I-2342 / ORS 2060): msrA (B8IJD1)
- Methylobacterium sp. (strain 4-46): msrA (B0UCG5)
- Methylococcus capsulatus (strain ATCC 33009 / NCIMB 11132 / Bath): msrA (Q602T2)
- Mus musculus (Mouse): Msra (Q9D6Y7)
- Mycobacterium bovis (strain ATCC BAA-935 / AF2122/97): msrA (P0A5L1)
- Mycobacterium bovis (strain BCG / Pasteur 1173P2): msrA (A1KEV7)
- Mycobacterium bovis (strain BCG / Tokyo 172 / ATCC 35737 / TMC 1019): msrA (C1AJG2)
- Mycobacterium leprae (strain Br4923): msrA (B8ZTJ5)
- Mycobacterium leprae (strain TN): msrA (Q9CCZ3)
- Mycobacterium marinum (strain ATCC BAA-535 / M): msrA (B2HLR5)
- Mycobacterium sp. (strain JLS): msrA (A3Q7V7)
- Mycobacterium sp. (strain KMS): msrA (A1UNG1)
- Mycobacterium sp. (strain MCS): msrA (Q1B1N8)
- Mycobacterium tuberculosis (strain ATCC 25177 / H37Ra): msrA (A5TYL2)
- Mycobacterium tuberculosis (strain ATCC 25618 / H37Rv): msrA (P9WJM5)
- Mycobacterium tuberculosis (strain CDC 1551 / Oshkosh): msrA (P9WJM4)
- Mycobacterium ulcerans (strain Agy99): msrA (A0PWH2)
- Mycolicibacterium gilvum (strain PYR-GCK) (Mycobacterium gilvum (strain PYR-GCK)): msrA (A4T413)
- Mycolicibacterium paratuberculosis (strain ATCC BAA-968 / K-10) (Mycobacterium paratuberculosis): msrA (Q73U14)
- Mycolicibacterium vanbaalenii (strain DSM 7251 / JCM 13017 / BCRC 16820 / KCTC 9966 / NRRL B-24157 / PYR-1) (Mycobacterium vanbaalenii): msrA (A1TH24)
- Mycoplasmoides genitalium (strain ATCC 33530 / DSM 19775 / NCTC 10195 / G37) (Mycoplasma genitalium): msrA (P47648)
- Mycoplasmoides pneumoniae (strain ATCC 29342 / M129 / Subtype 1) (Mycoplasma pneumoniae): msrA (P75188)
- Mycoplasmopsis pulmonis (strain UAB CTIP) (Mycoplasma pulmonis): msrA (Q98PE5)
- Natronomonas pharaonis (strain ATCC 35678 / DSM 2160 / CIP 103997 / JCM 8858 / NBRC 14720 / NCIMB 2260 / Gabara) (Halobacterium pharaonis): msrA (Q3IUS0)
- Nautilia profundicola (strain ATCC BAA-1463 / DSM 18972 / AmH): msrA (B9LA36)
- Neisseria gonorrhoeae: msrAB (P14930)
- Neisseria meningitidis serogroup A / serotype 4A (strain DSM 15465 / Z2491): msrAB (Q9JWM8)
- Neisseria meningitidis serogroup B (strain ATCC BAA-335 / MC58): msrAB (Q9K1N8)
- Nitratiruptor sp. (strain SB155-2): msrA (A6Q418)
- Nitrobacter winogradskyi (strain ATCC 25391 / DSM 10237 / CIP 104748 / NCIMB 11846 / Nb-255): msrA (Q3SU08)
- Nocardia farcinica (strain IFM 10152): msrA (Q5YUS0)
- Nostoc sp. (strain PCC 7120 / SAG 25.82 / UTEX 2576): msrA1 (Q8YXZ4), msrA2 (Q8YWD8)
- Oryza sativa subsp. japonica (Rice): MSRA2-1 (Q7XUP7), MSRA2-2 (Q7XUP6), MSRA4 (Q336R9), MSRA5 (Q5VPG8)
- Paenarthrobacter aurescens (strain TC1): msrA (A1R7D2)
- Parafrankia sp. (strain EAN1pec): msrA (A8L177)
- Paramagnetospirillum magneticum (strain ATCC 700264 / AMB-1) (Magnetospirillum magneticum): msrA (Q2W5W8)
- Pasteurella multocida (strain Pm70): msrA (Q9CN40)
- Pectobacterium atrosepticum (strain SCRI 1043 / ATCC BAA-672) (Erwinia carotovora subsp. atroseptica): msrA (Q6D151)
- Pectobacterium carotovorum subsp. carotovorum (strain PC1): msrA (C6DDM6)
- Pelagibacter ubique (strain HTCC1062): msrA (Q4FP80)
- Photobacterium profundum (strain SS9): msrA (Q6LV65)
- Photorhabdus laumondii subsp. laumondii (strain DSM 15139 / CIP 105565 / TT01) (Photorhabdus luminescens subsp. laumondii): msrA (Q7MYW1)
- Picrophilus torridus (strain ATCC 700027 / DSM 9790 / JCM 10055 / NBRC 100828 / KAW 2/3): msrA (Q6L2S4)
- Polynucleobacter asymbioticus (strain DSM 18221 / CIP 109841 / QLW-P1DMWA-1) (Polynucleobacter necessarius subsp. asymbioticus): msrA (A4SWL6)
- Pseudarthrobacter chlorophenolicus (strain ATCC 700700 / DSM 12829 / CIP 107037 / JCM 12360 / KCTC 9906 / NCIMB 13794 / A6) (Arthrobacter chlorophenolicus): msrA (B8HA70)
- Pseudomonas aeruginosa (strain ATCC 15692 / DSM 22644 / CIP 104116 / JCM 14847 / LMG 12228 / 1C / PRS 101 / PAO1): msrA (Q9HUF1)
- Pseudomonas aeruginosa (strain LESB58): msrA (B7V3B1)
- Pseudomonas aeruginosa (strain UCBPP-PA14): msrA (Q02EZ9)
- Pseudomonas entomophila (strain DSM 28517 / CCUG 61470 / CECT 7985 / L48): msrA (Q1I3L0)
- Pseudomonas fluorescens: msrA (O69761)
- Pseudomonas putida (strain ATCC 47054 / DSM 6125 / CFBP 8728 / NCIMB 11950 / KT2440): msrA (Q88QZ8)
- Pseudomonas putida (strain GB-1): msrA (B0KJ25)
- Pseudomonas putida (strain W619): msrA (B1JE82)
- Pseudomonas savastanoi pv. phaseolicola (strain 1448A / Race 6) (Pseudomonas syringae pv. phaseolicola (strain 1448A / Race 6)): msrA (Q48CJ2)
- Pseudomonas syringae pv. syringae (strain B728a): msrA (Q4ZM24)
- Pseudomonas syringae pv. tomato (strain ATCC BAA-871 / DC3000): msrA (Q88AI5)
- Psychrobacter arcticus (strain DSM 17307 / VKM B-2377 / 273-4): msrA (Q4FQB0)
- Psychrobacter cryohalolentis (strain ATCC BAA-1226 / DSM 17306 / VKM B-2378 / K5): msrA (Q1Q8I3)
- Psychrobacter sp. (strain PRwf-1): msrA (A5WC53)
- Ralstonia nicotianae (strain ATCC BAA-1114 / GMI1000) (Ralstonia solanacearum): msrA (Q8Y1C6)
- Rattus norvegicus (Rat): Msra (Q923M1)
- Rhizobium meliloti (strain 1021) (Ensifer meliloti) (Sinorhizobium meliloti): msrA1 (Q92SY7), msrA2 (Q92LI5), msrA3 (Q92Y45)
- Rhodopirellula baltica (strain DSM 10527 / NCIMB 13988 / SH1): msrA1 (Q7UJK0), msrA2 (Q7UJI2)
- Rhodospirillum centenum (strain ATCC 51521 / SW): msrA (B6IS04)
- Rhodospirillum rubrum (strain ATCC 11170 / ATH 1.1.1 / DSM 467 / LMG 4362 / NCIMB 8255 / S1): msrA (Q2RRT3)
- Rippkaea orientalis (strain PCC 8801 / RF-1) (Cyanothece sp. (strain PCC 8801)): msrA (B7K079)
- Ruthia magnifica subsp. Calyptogena magnifica: msrA (A1AWS4)
- Saccharolobus solfataricus (strain ATCC 35092 / DSM 1617 / JCM 11322 / P2) (Sulfolobus solfataricus): msrA (Q97Y45)
- Saccharomyces cerevisiae (strain ATCC 204508 / S288c) (Baker's yeast): MXR1 (P40029)
- Saccharophagus degradans (strain 2-40 / ATCC 43961 / DSM 17024): msrA (Q21JK7)
- Salinispora arenicola (strain CNS-205): msrA (A8M3K6)
- Salinispora tropica (strain ATCC BAA-916 / DSM 44818 / JCM 13857 / NBRC 105044 / CNB-440): msrA (A4X3E5)
- Salmonella agona (strain SL483): msrA (B5F3D4)
- Salmonella arizonae (strain ATCC BAA-731 / CDC346-86 / RSK2980): msrA (A9MEZ2)
- Salmonella choleraesuis (strain SC-B67): msrA (Q57GH3)
- Salmonella dublin (strain CT_02021853): msrA (B5FSB9)
- Salmonella enteritidis PT4 (strain P125109): msrA (B5R0T7)
- Salmonella gallinarum (strain 287/91 / NCTC 13346): msrA (B5R9G7)
- Salmonella heidelberg (strain SL476): msrA (B4TFF2)
- Salmonella newport (strain SL254): msrA (B4T3H1)
- Salmonella paratyphi A (strain AKU_12601): msrA (B5BKM8)
- Salmonella paratyphi A (strain ATCC 9150 / SARB42): msrA (Q5PJ81)
- Salmonella paratyphi B (strain ATCC BAA-1250 / SPB7): msrA (A9N540)
- Salmonella paratyphi C (strain RKS4594): msrA (C0Q6H8)
- Salmonella schwarzengrund (strain CVM19633): msrA (B4TT49)
- Salmonella typhi: msrA (Q8Z150)
- Salmonella typhimurium (strain LT2 / SGSC1412 / ATCC 700720): msrA (Q8ZK71)
- Schizosaccharomyces pombe (strain 972 / ATCC 24843) (Fission yeast): mxr1 (Q09859)
- Serratia proteamaculans (strain 568): msrA (A8G8X6)
- Shigella boydii serotype 18 (strain CDC 3083-94 / BS512): msrA (B2TZL3)
- Shigella boydii serotype 4 (strain Sb227): msrA (Q31TF9)
- Shigella dysenteriae serotype 1 (strain Sd197): msrA (Q328B8)
- Shigella flexneri: msrA (P0A745)
- Shigella flexneri serotype 5b (strain 8401): msrA (Q0SXG5)
- Shigella sonnei (strain Ss046): msrA (Q3YUC8)
- Solanum lycopersicum (Tomato) (Lycopersicon esculentum): E4 (P54153)
- Staphylococcus aureus (strain COL): msrA (Q5HG58)
- Staphylococcus aureus (strain MRSA252): msrA1 (Q6GH44), msrA2 (Q6GGY3)
- Staphylococcus aureus (strain MSSA476): msrA1 (Q6G9J8), msrA2 (Q6G9D7)
- Staphylococcus aureus (strain MW2): msrA1 (P0A083), msrA2 (P0A085)
- Staphylococcus aureus (strain Mu50 / ATCC 700699): msrA1 (P0A081), msrA2 (P65445)
- Staphylococcus aureus (strain N315): msrA1 (P0A082), msrA2 (P65446)
- Staphylococcus aureus (strain NCTC 8325 / PS 47): msrA1 (P0A084), msrA2 (P0A086)
- Streptococcus agalactiae serotype III (strain NEM316): msrA (Q8E434)
- Streptococcus agalactiae serotype Ia (strain ATCC 27591 / A909 / CDC SS700): msrA (Q3K013)
- Streptococcus agalactiae serotype V (strain ATCC BAA-611 / 2603 V/R): msrA (Q8DYH1)
- Streptococcus equi subsp. equi (strain 4047): msrA (C0MBS9)
- Streptococcus equi subsp. zooepidemicus (strain H70): msrA (C0MCD1)
- Streptococcus equi subsp. zooepidemicus (strain MGCS10565): msrA (B4U465)
- Streptococcus gordonii (strain Challis / ATCC 35105 / BCRC 15272 / CH1 / DL1 / V288): msrAB (Q9LAM9)
- Streptococcus mutans serotype c (strain ATCC 700610 / UA159): msrA (Q8DSY4)
- Streptococcus pneumoniae (strain ATCC BAA-255 / R6): msrAB1 (P0A3R0), msrAB2 (P65444)
- Streptococcus pneumoniae serotype 4 (strain ATCC BAA-334 / TIGR4): msrAB1 (P0A3Q9), msrAB2 (P65443)
- Streptococcus pyogenes serotype M1: msrAB (Q99YT1), msrA (Q9A149)
- Streptococcus pyogenes serotype M12 (strain MGAS2096): msrA (Q1JD56)
- Streptococcus pyogenes serotype M12 (strain MGAS9429): msrA (Q1JN29)
- Streptococcus pyogenes serotype M18 (strain MGAS8232): msrAB (Q8P046), msrA (Q8P272)
- Streptococcus pyogenes serotype M2 (strain MGAS10270): msrA (Q1JI75)
- Streptococcus pyogenes serotype M28 (strain MGAS6180): msrA (Q48UX4)
- Streptococcus pyogenes serotype M3 (strain ATCC BAA-595 / MGAS315): msrAB (P0DC40), msrA.2 (P0DC38)
- Streptococcus pyogenes serotype M3 (strain SSI-1): msrAB (P0DC41), msrA.2 (P0DC39)
- Streptococcus pyogenes serotype M49 (strain NZ131): msrA (B5XK66)
- Streptococcus pyogenes serotype M5 (strain Manfredo): msrA (A2RG28)
- Streptococcus pyogenes serotype M6 (strain ATCC BAA-946 / MGAS10394): msrAB (Q5XAX5), msrA (Q5XDH1)
- Streptococcus uberis (strain ATCC BAA-854 / 0140J): msrA (B9DRF3)
- Streptomyces avermitilis (strain ATCC 31267 / DSM 46492 / JCM 5070 / NBRC 14893 / NCIMB 12804 / NRRL 8165 / MA-4680): msrA (Q82I51)
- Streptomyces coelicolor (strain ATCC BAA-471 / A3(2) / M145): msrA (Q9EWF7)
- Streptomyces griseus subsp. griseus (strain JCM 4626 / CBS 651.72 / NBRC 13350 / KCC S-0626 / ISP 5235): msrA (B1W2P8)
- Sulfolobus acidocaldarius (strain ATCC 33909 / DSM 639 / JCM 8929 / NBRC 15157 / NCIMB 11770): msrA (Q4J9L3)
- Synechocystis sp. (strain ATCC 27184 / PCC 6803 / Kazusa): msrA1 (P72622), msrA2 (P72800)
- Thermoactinomyces vulgaris: msrA (Q9AJF7)
- Thermus thermophilus (strain ATCC 27634 / DSM 579 / HB8): msrA (Q53W34)
- Thermus thermophilus (strain ATCC BAA-163 / DSM 7039 / HB27): msrA (Q746G0)
- Treponema pallidum (strain DSM 117211 / Nichols): msrAB (O83641)
- Trichodesmium erythraeum (strain IMS101): msrA (Q119G2)
- Ureaplasma parvum serovar 3 (strain ATCC 27815 / 27 / NCTC 11736): msrA (B1AIS8)
- Ureaplasma parvum serovar 3 (strain ATCC 700970): msrA (Q9PQK2)
- Ureaplasma urealyticum serovar 10 (strain ATCC 33699 / Western): msrA (B5ZB99)
- Vesicomyosocius okutanii subsp. Calyptogena okutanii (strain HA): msrA (A5CWI5)
- Vibrio cholerae serotype O1 (strain ATCC 39315 / El Tor Inaba N16961): msrAB (Q9KLX6), msrA (Q9KP30)
- Vibrio cholerae serotype O1 (strain ATCC 39541 / Classical Ogawa 395 / O395): msrA (A5F587)
- Vibrio cholerae serotype O1 (strain M66-2): msrA (C3LRL2)
- Vibrio parahaemolyticus serotype O3:K6 (strain RIMD 2210633): msrA (Q87SW6)
- Vibrio vulnificus (strain CMCP6): msrA (Q8DE84)
- Xanthomonas campestris pv. campestris (strain 8004): msrA (Q4UR77)
- Xanthomonas campestris pv. campestris (strain ATCC 33913 / DSM 3586 / NCPPB 528 / LMG 568 / P 25): msrA (Q8PCA6)
- Xanthomonas campestris pv. campestris (strain B100): msrA (B0RUE7)
- Xanthomonas citri pv. citri (strain 306): msrA (Q8PNY8)
- Xanthomonas euvesicatoria pv. vesicatoria (strain 85-10) (Xanthomonas campestris pv. vesicatoria): msrA (Q3BX45)
- Xanthomonas oryzae pv. oryzae (strain MAFF 311018): msrA (Q2NZR7)
- Xanthomonas oryzae pv. oryzae (strain PXO99A): msrA (B2SQI9)
- Xanthomonas phaseoli pv. phaseoli (Xanthomonas campestris pv. phaseoli): msrA (Q8VS50)
- Xylella fastidiosa (strain 9a5c): msrA (Q9PC45)
- Xylella fastidiosa (strain M12): msrA (B0U2B7)
- Xylella fastidiosa (strain M23): msrA (B2I4P8)
- Xylella fastidiosa (strain Temecula1 / ATCC 700964): msrA (Q87D27)
- Yersinia enterocolitica serotype O:8 / biotype 1B (strain NCTC 13174 / 8081): msrA (A1JIU0)
- Yersinia pestis: msrA (Q8ZB94)
- Yersinia pestis (strain Pestoides F): msrA (A4TRL2)
- Yersinia pestis bv. Antiqua (strain Angola): msrA (A9R574)
- Yersinia pestis bv. Antiqua (strain Antiqua): msrA (Q1CBX8)
- Yersinia pestis bv. Antiqua (strain Nepal516): msrA (Q1CEI4)
- Yersinia pseudotuberculosis serotype I (strain IP32953): msrA (Q66F89)
- Yersinia pseudotuberculosis serotype IB (strain PB1/+): msrA (B2K2M6)
- Yersinia pseudotuberculosis serotype O:1b (strain IP 31758): msrA (A7FMV2)
- Yersinia pseudotuberculosis serotype O:3 (strain YPIII): msrA (B1JML1)
